# Cytomegalovirus capsid scaffolding protein
KEGG ortholog K21078
Symbol: UL80
EC: 3.4.21.97

Functional classification:
  KEGG Orthology (KO) > Brite Hierarchies > Protein families: metabolism > Peptidases and inhibitors
  KEGG Orthology (KO) > Brite Hierarchies > Viral protein families > Viral proteins
  Enzymes > 3. Hydrolases > 3.4  Acting on peptide bonds (peptidases) > 3.4.21  Serine endopeptidases > 3.4.21.97  assemblin
  Peptidases and inhibitors > Serine peptidases > Family S21: assemblin family
  Viral proteins > dsDNA viruses > Human cytomegalovirus (Human herpesvirus 5)

References:
  Fernandes SM et al. Cytomegalovirus capsid protease: biological substrates are cleaved more efficiently by full-length enzyme (pUL80a) than by the catalytic domain (assemblin). J Virol 85:3526-34 (2011) doi:10.1128/JVI.02663-10
